Glucose
Cavia porcellus, Comparative Toxicogenomics Database, MeSH D005947

Interactions in context:
- [Tetrachlorodibenzodioxin results in increased activity of AHR protein] which results in decreased transport of Glucose (PMID 9176739)
